Organism: Bos taurus
Type: enzyme
EC: 1.1.1.2, 1.1.1.372, 1.1.1.54, 1.1.1.19, 1.1.1.20, 1.6.-.-
General function: Involved in alcohol dehydrogenase (NADP+) activity
Specific function: Catalyzes the NADPH-dependent reduction of a variety of aromatic and aliphatic aldehydes to their corresponding alcohols. Catalyzes the reduction of mevaldate to mevalonic acid and of glyceraldehyde to glycerol. Has broad substrate specificity. Plays a role in the activation of procarcinogens, such as polycyclic aromatic hydrocarbon trans-dihydrodiols, and in the metabolism of various xenobiotics and drugs (By similarity).

Associated metabolites:
NADP; NADPH; Acetaldehyde

Protein: Alcohol dehydrogenase [NADP+] (gene AKR1A1, UniProt Q3ZCJ2, BMDBP00987)